Regulog: FdsR - Alcaligenaceae
Species: Alcaligenaceae
Database: RegPrecise 3
Biological process: Formate oxydation
Effector: Formate
Regulator family: ModE
Regulator type: Transcription factor
Regulation mode: repressor (activator)
Genomes: Bordetella bronchiseptica RB50 (7 genes); Bordetella petrii DSM 12804 (7 genes); Bordetella avium 197N (8 genes)
Most common sites: ATATGTCATTTATTTCTTAT, ATATGTACTGAATAACATAT, ATATGTTATTCAGTACATAT, ATATGCTGTTAAAAACATAT, ATATGTCATTAATTTCTTAT, ATATGTTTTTAACAGCATAT

Regulated gene orthologs, most conserved first:
- fdsG (NAD-dependent formate dehydrogenase (EC 1.2.1.2), gamma subunit): 3 of 3 genomes (BB1323, Bpet3683, BAV0818)
- fdsB (NAD-dependent formate dehydrogenase (EC 1.2.1.2), beta subunit): 3 of 3 genomes (BB1322, Bpet3684, BAV0817)
- fdsA (NAD-dependent formate dehydrogenase (EC 1.2.1.2), alpha subunit): 3 of 3 genomes (BB1321, Bpet3685, BAV0816)
- fdsC (NAD-dependent formate dehydrogenase (EC 1.2.1.2), accessory protein): 3 of 3 genomes (BB1320, Bpet3686, BAV0815)
- fdsD (NAD-dependent formate dehydrogenase (EC 1.2.1.2), delta subunit): 3 of 3 genomes (BB1319, Bpet3687, BAV0814)
- fdsR (Formate dehydrogenase transcriptional regulator FdsR, ModE family): 3 of 3 genomes (BB1324, Bpet3682, BAV0819)
- moaA (Molybdenum cofactor biosynthesis protein MoaA): 3 of 3 genomes (BB1325, Bpet3681, BAV0820)
- mobA (Molybdopterin-guanine dinucleotide biosynthesis protein MobA): 1 of 3 genomes (BAV0821)
